Runx1 heart regeneration zebrafish ZDB-PUB-200429-4
Organism: Danio rerio
Type: Gene Ontology causal activity model

Activities:
1. activity of runx1 [mutant phenotype: PMID 32341028]
   is causally upstream of or within step 2 (regulation of fibrinolysis) [mutant phenotype: PMID 32341028]
2. regulation of fibrinolysis
   occurs in: heart [PMID 32341028]
3. activity of runx1 [mutant phenotype: PMID 32341028]
   is causally upstream of or within step 4 (tissue regeneration) [mutant phenotype: PMID 32341028]
4. tissue regeneration
   occurs in: heart [PMID 32341028]

Gene products: runx1